Dichlorvos
Alburnus alburnus, Comparative Toxicogenomics Database, MeSH D004006

Dichlorvos results in decreased activity of protein:
- ACHE, BCHE (PMID 11246494)
